H4C3 (histone cluster 1, H4c)
Signalling relations curated in SPIKE. Organism: Homo sapiens.

- Member of: H4 (family)
- Interacts with: TAF1 (IP) [PMID 16713569]